# gibberellin A9 O-methyltransferase
KEGG ortholog K18885
Symbol: GAMT1
EC: 2.1.1.275

[Genes in model organisms]
Arabidopsis thaliana (thale cress): GAMT1
